A human disease entry

## Pathogens
- Oesophagostomum bifurcum

The disease described above: Oesophagostomiasis
KEGG disease H02405
Category: Parasitic infectious disease

Oesophagostomiasis is an infectious disease normally caused by Oesophagostomum bifurcum. Oesophagostomum bifurcum is highly and focally endemic in northern Ghana and Togo. Oesophagostomum species in man were first found in 1905 in southern Ethiopia.

## Classification
- Human diseases in ICD-11 classification > 01 Certain infectious or parasitic diseases > Parasitic diseases > Helminthiases > Diseases due to nematodes > 1F69  Oesophagostomiasis
- Genome-based classification of infectious diseases > Parasitic infections (animals) > Infections caused by nematodes

## Comment
- Oesophagostomum species involved in human infections have been referred to as O. bifurcum, O. stephanostomum and possibly as O. aculeatum.

## Cross-references
- ICD-11: 1F69
- MeSH: D009814

## References
- Polderman AM and Blotkamp J. Oesophagostomum infections in humans. Parasitol Today 11:451-6 (1995) doi:10.1016/0169-4758(95)80058-1
- Storey PA et al. Clinical epidemiology and classification of human oesophagostomiasis. Trans R Soc Trop Med Hyg 94:177-82 (2000) doi:10.1016/s0035-9203(00)90267-0
- Rollinson D and Hay SI (ed). Advances in Parasitology Volume 71
